Pathway figure: Substrates of Xanthine oxidoreductase (XOR) activity
Paper: Xanthine oxidoreductase in cancer: more than a differentiation marker. Maria Giulia Battelli, et al. Cancer Med. 2016 Mar;5(3):546-557. PMC4799950, F1
Possible Homo sapiens genes, matched automatically to the figure's text: XDH

Caption: Substrates of Xanthine oxidoreductase (XOR) activity. (A) XOR catalyzes the last two steps of purine catabolism and generates xanthine and uric acid, therefore precluding the salvage pathway of purine nucleotides. (B) XOR can oxidize different endogenous metabolites, including NADH and nitrate, thus producing reactive species of both oxygen and nitrogen. XOR can also oxidize various xenobiotics, hence activating both carcinogens and anticancer drugs.
